EXOC2 (exocyst complex component 2)
Signalling relations curated in SPIKE. Organism: Homo sapiens.

- Interacts with: SERGEF (Y2H) [PMID 14980502, 17145710]